Organism: Homo sapiens
Source: CORUM
Cell line: LNCaP cells
Purification: coimmunoprecipitation; chromatin immunoprecipitation assay
Reference: PMID 21273441

Subunits (2):
- AR (androgen receptor): Androgen receptor
- SETD7 (SET domain containing 7, histone lysine methyltransferase): Histone-lysine N-methyltransferase SETD7

Complex: AR-SETD7 complex
Functions: nuclear receptor activity; nucleus; cytoplasm; cellular response to hormone stimulus; positive regulation of DNA-templated transcription
Drugs: Using luciferase reporter gene experiments, it was shown that (the non-FDA approved drug) Metribolone (R1881) increases the activity of the AR-SETD7 complex (PMID: 21273441).
